Corynebacterium tuberculostearicum strain DSM 44922 (BioModels MODEL2407310001): Starch and sucrose metabolism
Organism: Corynebacterium tuberculostearicum
5 reactions and 4 genes.
The model assigns no subsystems; reactions are grouped by the KEGG pathway of their KEGG reaction, so a group may be only a fragment of its pathway.

1. Beta-fructofuranosidase, EC 3.2.1.26
   H2O + Sucrose 6-phosphate => D-Fructose + D-Glucose 6-phosphate  (cytosol)
   KEGG R03921; MetaNetX MNXR99590

2. UTP-glucose-1-phosphate uridylyltransferase (irreversible), EC 2.7.7.64, 2.7.7.9
   D-Glucose 1-phosphate + H+ + UTP => Diphosphate + UDPglucose  (cytosol)
   Genes: WP_179386230.1
   Rhea 19889, 19890; KEGG R00289; MetaNetX MNXR143121

3. Glucose-1-phosphate adenylyltransferase, EC 2.7.7.27
   ATP + D-Glucose 1-phosphate + H+ => ADPglucose + Diphosphate  (cytosol)
   Genes: WP_179386329.1
   Rhea 12120, 12121; KEGG R00948; MetaNetX MNXR100243

4. Trehalose-phosphatase, EC 3.1.3.12
   H2O + Alpha,alpha'-Trehalose 6-phosphate => Phosphate + Trehalose  (cytosol)
   Genes: WP_179386966.1
   Rhea 23420, 23421; KEGG R02778, R06228; MetaNetX MNXR104926

5. Maltose trehalose isomerase, EC 5.4.99.16
   Trehalose <=> Maltose  (cytosol)
   Genes: WP_179387462.1
   Rhea 15145, 15146; KEGG R01557, R06218; MetaNetX MNXR101757

Genes: WP_179386230.1, WP_179386329.1, WP_179387462.1, WP_179386966.1